Pathway figure: Reciprocal Cross Talk between Gonadotropin-Releasing Hormone (GnRH) and Prostaglandin Receptors Regulates GnRH Receptor Expression and Differential Gonadotropin Secretion
Paper: Reciprocal Cross Talk between Gonadotropin-Releasing Hormone (GnRH) and Prostaglandin Receptors Regulates GnRH Receptor Expression and Differential Gonadotropin Secretion. Zvi Naor, et al. Mol Endocrinol. ;21(2):524-537. PMC1951794, F8
Candidate Homo sapiens genes, from OCR of the figure and alias matching: CGA, GNRHR, FSHB, LHB, GNRH1

Caption: GnRH up-regulates the expression of its receptor (GnRHR) and COX-2 involved in the synthesis of prostaglandins. This is associated with elevated synthesis and release of various prostaglandins (PGI2, PGF2α, and PGE2). Prostaglandins (namely PGI2 and PGF2α, but not PGE2) limit the effect of GnRH on target cells by down-regulating the expression of the GnRHR. Moreover, elevated PGF2αsynthesis (but not PGI2 or PGE2) can have diverging effects on the GnRH-induced release of gonadotropins from the pituitary, with negative effect on LH release but no effect on FSH release.
